Signalling family: DHT signalling
Organism: Homo sapiens
Source: CellChatDB v2

Ligand -> receptor pairs (+ joins subunits):
1. DHT (made or released through SRD5A1) -> AR (non-protein signaling)
2. DHT (made or released through SRD5A2) -> AR (non-protein signaling)
3. DHT (made or released through SRD5A3) -> AR (non-protein signaling)

Ligand-side genes: SRD5A1 (3-oxo-5-alpha-steroid 4-dehydrogenase 1); SRD5A2 (3-oxo-5-alpha-steroid 4-dehydrogenase 2); SRD5A3 (Polyprenal reductase)
Receptor genes: AR (Androgen receptor)